CYP4F62P (Homo sapiens): relations recorded in Comparative Toxicogenomics Database

CYP4F62P is affected by leflunomide [PMID 28988120].